GEFT function and signalling pathway
Epigenetically upregulated GEFT-derived invasion and metastasis of rhabdomyosarcoma via epithelial mesenchymal transition promoted by the Rac1/Cdc42-PAK signalling pathway. Chunxia Liu, et al. EBioMedicine. 2019 Dec;50:122-134. PMC6921210, F7

GEFT function and signalling pathway. GEFT comprises the Dbl and pleckstrin homology domains and regulates cytoskeleton and cellular processes. GEFT has specific exchange activity for Rac, Cdc42 and GST-PAK. GEFT selectively couples with Gαq/11 to activate RhoA in blood vessels and cultured cells; it also mediates Ca2+ sensitization of the force induced with Gαq/11-coupled agonists. GEFT activates the Rac1/Cdc42 signalling pathway and promotes the tumourigenicity and metastasis of RMS by influencing the expression of EMT-related proteins of RMS cells.

Text mining of the figure suggests these Homo sapiens genes: RAC1, CDC42, RHOA
